Curated chemical-gene interactions, Comparative Toxicogenomics Database
Organism: Homo sapiens

Effects on cell and tissue processes:
- [CDKN2A protein results in decreased cell cycle] inhibits the reaction [the compound results in increased apoptotic process], in T-Lymphocytes, Cell Line, Tumor (PMID 16445836)
- the compound results in increased apoptotic process, in T-Lymphocytes, Cell Line, Tumor (PMID 16445836)
- the compound results in decreased cell population proliferation, in T-Lymphocytes, Cell Line, Tumor (PMID 16445836)

Compound: uncarine F (MeSH C509327)
